Reaction: S-Adenosyl-L-homocysteine + Acetate + Precorrin 6X <-> H2O + S-Adenosyl-L-methionine + Precorrin 5 (SABIO-RK)